Text mining of the figure suggests these Homo sapiens genes: CUTC, SIRT3, IRF5, IRF7, NLRP3, TXNIP, SOD2, CD36, SRA1, ABCG5, EIF2A, ATF4, GSDME

Caption: Dietary choline is metabolized by gut microbial TMA lyase activity to produce trimethylamine (TMA), which is subsequently oxidized in the liver by flavin-containing monooxygenase 3 (FMO3) to generate trimethylamine-N-oxide (TMAO). TMAO acts through multiple molecular pathways with diverse physiological and pathological effects: chaperone and osmolyte function: TMAO stabilizes proteins by promoting hydration shell formation, preserving native structure, and protecting cellular function. Type I interferon signaling: TMAO enhances type I interferon (IFN) pathway activation, thereby boosting antitumor immunity in pancreatic cancer. PERK and ER stress: TMAO activates PERK in hepatocytes, triggering eIF2α phosphorylation and ATF4 induction, leading to increased gluconeogenesis and hepatic insulin resistance. In triple-negative breast cancer (TNBC), TMAO induces tumor cell pyroptosis through PERK activation, enhancing CD8+ T cell-mediated antitumor immunity. Scavenger receptor, cholesterol, and bile acid homeostasis: TMAO upregulates macrophage scavenger receptors (CD36 and SR-A1) to enhance uptake of modified lipoproteins and impairs reverse cholesterol transport (RCT) by repressing FMO3–CYP7A1 and suppressing efflux transporters (ABCG5/8), leading to atherosclerosis (AS) and nonalcoholic fatty liver disease (NAFLD). Inflammasomes and reactive oxygen species (ROS): TMAO promotes AS by increasing mitochondrial ROS via SIRT3–SOD2 inhibition and activating the TXNIP–NLRP3 inflammasome pathway. TMAO-induced ROS and inflammasome activation also contribute to GVHD pathogenesis. ER: endoplasmic reticulum; GVHD: graft-versus-host disease; PERK: protein kinase RNA-like ER kinase; SOD2: superoxide dismutase 2.; ATF4: activating transcription factor 4; SIRT3: sirtuin3; TXNIP: thioredoxin interacting protein
Paper: Trimethylamine-N-oxide: the microbial cue in immune-mediated disorders. Gauri Mirji, et al. Trends Endocrinol Metab. 2026 Mar 11;NA(NA). PMC13151962, F0
Pathway figure: TMAO: synthesis and mechanisms of action
